Fatty acid (cpd19000) in ModelSEED biochemistry

formula CHO2R, charge 0; SMILES *C(=O)O

KEGG C00162

Formed in:
- H2O + NAD + RCHO <=> NADH + H+ + Fatty acid (rxn15053, EC 1.2.1.3, 1.2.1.5)
- H2O + A + RCHO <=> AH2 + Fatty acid (rxn15054, EC 1.2.99.3, 1.2.99.6)
- H2O + Lecithin <=> 2-Lysolecithin + Fatty acid (rxn15169, EC 3.1.1.4)
- H2O + Lecithin <=> 3-Lysolecithin + Fatty acid (rxn15170, EC 3.1.1.32)
- H2O + H+ + Ceramide <=> Sphingoid + Fatty acid (rxn15216, EC 3.5.1.23)
- H2O + Steryl ester <=> 3beta-Hydroxysterol + Fatty acid (rxn15303, EC 3.1.1.13)
- H2O + Triglyceride <=> Fatty acid + 1,2-Diacyl-sn-glycerol (rxn15315, EC 3.1.1.3)
- H2O + 3-Lysolecithin <=> Glycerophosphocholine + Fatty acid (rxn15365, EC 3.1.1.5)
- H2O + Cardiolipin <=> Fatty acid + Monolysocardiolipin (rxn15906, EC 3.1.1.-)
- H2O + Retinyl ester <=> Fatty acid + 13-cis-Retinol (rxn16667, EC 3.1.1.90)
- 2 H2O + Lecithin <=> Glycerophosphocholine + 2 Fatty acid (rxn39288)
- H2O + Glyceride <=> Glycerol + Fatty acid (rxn39293)
- H2O + 2-Glyceride <=> Glycerol + Fatty acid (rxn39294)
- H2O + Cholesterol ester <=> Cholesterol + Fatty acid (rxn39298)
- H2O + O-Acylcarnitine <=> Carnitine + Fatty acid (rxn39314)
- H2O + Phosphatidylethanolamine <=> L-2-Lysophosphatidylethanolamine + Fatty acid (rxn39320)
- H2O + Phosphatidylethanolamine <=> L-1-Lysophosphatidylethanolamine + Fatty acid (rxn39321)
- H2O + Steryl ester <=> Sterol + Fatty acid (rxn39325)
- H2O + 1,2-Diacyl-sn-glycerol <=> Glyceride + Fatty acid (rxn39352)
- H2O + 1,2-Diacyl-sn-glycerol <=> 2-Glyceride + Fatty acid (rxn39353)
- H2O + 2-Lysolecithin <=> Glycerophosphocholine + Fatty acid (rxn39361)
- H2O + Plasmenylcholine <=> 1-Alkenylglycerophosphocholine + Fatty acid (rxn39378)
- H2O + L-2-Lysophosphatidylethanolamine <=> Glycerophosphoethanolamine + Fatty acid (rxn39398)
- H2O + L-1-Lysophosphatidylethanolamine <=> Glycerophosphoethanolamine + Fatty acid (rxn39399)
- H2O + ps_BS <=> 2-Acyl-sn-glycero-3-phosphoserine + Fatty acid (rxn39440)
- 2 H2O + 3-(Acyloxy)acyl group of bacterial toxin <=> 3-Hydroxyacyl group of bacterial toxin + 2 Fatty acid (rxn39511)
- H2O + H+ + Dihydroceramide <=> Sphinganine + Fatty acid (rxn39729)
- H2O + H+ + Ceramide II <=> Phytosphingosine + Fatty acid (rxn39730)
- H2O + Retinyl ester <=> 11-cis-Retinol + Fatty acid (rxn39897)
Consumed in:
- Galactosylglycerol + 2 Fatty acid <=> 2 H2O + MGDG (rxn15470, EC 3.1.1.26)
- H2O2 + Fatty acid <=> H2O + 2-Hydroxy fatty acid (rxn16588, EC 1.11.2.4)
- H2O2 + Fatty acid <=> H2O + 3-Hydroxy fatty acid (rxn16589, EC 1.11.2.4)
- 16 Glycerol + 33 Fatty acid <=> 33 H+ + 19 Triglyceride (rxn31418)
- NADH + O2 + Fatty acid <=> NAD + omega-Hydroxy fatty acid (rxn34301)
- NADPH + O2 + Fatty acid <=> NADP + omega-Hydroxy fatty acid (rxn34302)
- O2 + Reduced rubredoxin + Fatty acid <=> H2O + Oxidized rubredoxin + omega-Hydroxy fatty acid (rxn39289)
- O2 + Reduced flavoprotein + Fatty acid <=> H2O + Oxidized flavoprotein + omega-Hydroxy fatty acid (rxn39290)
- S-Adenosyl-L-methionine + Fatty acid <=> S-Adenosyl-homocysteine + H+ + Fatty acid methyl ester (rxn39291)
- Glycerol + Fatty acid <=> Triglyceride (rxn39292)
- O2 + Reduced flavoprotein + Fatty acid <=> H2O + Oxidized flavoprotein + alpha-Hydroxy fatty acid (rxn39445)